Reaction: 3(S),12(S)-dihydroxy-5-oxo-eicosa-8E,10E,14Z-trienoyl-CoA (MNXM162896) = 5-oxo-12(S)-hydroxy-eicosa-2E,8E,10E,14Z-tetraenoyl-CoA (MNXM163215) + H2O (WATER)
Mass and charge balanced.

The same reaction in each source database:
- BiGG: 3(S),12(S)-dihydroxy-5-oxo-eicosa-8E,10E,14Z-trienoyl-CoA = H2O H2O + 5-oxo-12(S)-hydroxy-eicosa-2E,8E,10E,14Z-tetraenoyl-CoA

Names: RE3344

Source identifiers: BiGG RE3344M, BiGG RE3344X
MetaNetX MNXR103883
